Conserved cluster of Bacterial checkpoint controller protein DisA with di-adenylate cyclase activity, a hypothetical protein and Phosphoglucosamine mutase (EC 5.4.2.10).

The octameric DisA protein complex has structurally linked nucleotide-binding and DNA-binding HhH domains and the nucleotide-binding domains are bound to a cyclic di-adenosine phosphate such that DisA is a specific di-adenylate cyclase. The di-adenylate cyclase activity is strongly suppressed by binding to branched DNA, but not to duplex or single-stranded DNA, suggesting a role for DisA as a monitor of the presence of stalled replication forks or recombination intermediates via DNA structure-modulated c-di-AMP synthesis. The resulting cyclic diadenosine phosphate, c-di-AMP, is reminiscent but distinct from c-di-GMP, a prokaryotic regulator of complex cellular processes.

The the size of the "Uncharacterized secreted protein associated with spyDAC" is very variable.

The "Phosphoglucosamine mutase (EC 5.4.2.10)" catalyzes the interconversion of glucosamine-6-phosphate into glucosamine-1-phosphate, an essential step in the biosynthetic pathway leading to the formation of peptidoglycan precursor uridine 5'-diphospho-N-acetylglucosamine. Insertional glmM mutant of S. gordonii did not produce GlmM, and had a growth rate that was approximately half that of the wild type. Morphological analyses clearly indicated that the glmM mutation causes marked elongation of the streptococcal chains, enlargement of bacterial cells, and increased roughness of the bacterial cell surface. Furthermore, the glmM mutation reduces biofilm formation and increases sensitivity to penicillins. Compared with the wild type glmM mutation resulted in increased sensitivity to PMN-dependent killing. GlmM may be required for synthesis of firm peptidoglycans for resistance to bacterial cell lysis.

Streptococcus pneumoniae SP3-BS71 no stop codon in DiaA gene
Streptococcus pneumoniae SP3-BS73 no stop codon in DiaA gene

Literature:
Identification of a Streptococcus pyogenes SF370 gene involved in production of c-di-AMP. Kamegaya T Nagoya journal of medical science 2011 Feb, PMID 21614937
Structural biochemistry of a bacterial checkpoint protein reveals diadenylate cyclase activity regulated by DNA recombination intermediates. Witte G Molecular cell 2008 Apr 25, PMID 18439896
Identification of the Streptococcus gordonii glmM gene encoding phosphoglucosamine mutase and its role in bacterial cell morphology, biofilm formation, and sensitivity to antibiotics. Shimazu K FEMS immunology and medical microbiology 2008 Jul, PMID 18462386

These are the curators' notes on the SEED subsystem Bacterial checkpoint-control-related cluster.